Caption: Evaluation of KEGG pathway coverage, data quality, and performance improvement with the 3-in-1 extraction method. (A) Enhanced coverage of specific molecular pathways by the identified proteins, metabolites, and lipids. In The red-colored boxes represent identified proteins and the red-colored circles are lipids and metabolites. (B) Mapping of the quantified proteins, metabolites, and lipids onto the KEGG metabolic pathways. (C) Principal component analysis (PCA) of relative levels of proteins, metabolites, and lipids obtained from three biological replicates under the four experimental conditions (WM, wild type mock; WP, wild type primed; dM, dir1 mock; dP, dir1 primed).
Paper: Three-in-One Simultaneous Extraction of Proteins, Metabolites and Lipids for Multi-Omics. Jianing Kang, et al. Front Genet. 2021;12:635971. PMC8082496, F3
Pathway figure: Three-in-One Simultaneous Extraction of Proteins, Metabolites and Lipids for Multi-Omics
